# pyrethroid hydrolase
EC 3.1.1.88
Class: Hydrolases > Acting on ester bonds > Carboxylic-ester hydrolases
Systematic name: pyrethroid-ester hydrolase
Also called: pyrethroid-hydrolyzing carboxylesterase; pyrethroid-hydrolysing esterase; pyrethroid-hydrolyzing esterase; pyrethroid-selective esterase; pyrethroid-cleaving enzyme; permethrinase; PytH; EstP

[Reaction]
  trans-permethrin + H2O = (3-phenoxyphenyl)methanol + (1S,3R)-3-(2,2-dichloroethenyl)-2,2-dimethylcyclopropanecarboxylate

[Reactions in KEGG]
  trans-Permethrin + H2O <=> (3-Phenoxyphenyl)methanol + (1S,3R)-3-(2,2-Dichloroethenyl)-2,2-dimethylcyclopropanecarboxylate (R09724)

[Substrates]
  trans-permethrin; H2O

[Products]
  (3-phenoxyphenyl)methanol; (1S,3R)-3-(2,2-dichloroethenyl)-2,2-dimethylcyclopropanecarboxylate

[Comment]
  The enzyme is involved in degradation of pyrethroid pesticides. The enzymes from Sphingobium sp., Klebsiella sp. and Aspergillus niger hydrolyse cis-permethrin at approximately equal rate to trans-permethrin [1-3]. The enzyme from mouse hydrolyses trans-permethrin at a rate about 22-fold higher than cis-permethrin [4].

[Orthologs]
  pyrethroid hydrolase (pytH, K20992)
  pyrethroid hydrolase (estP, K20993)

[History]
  EC 3.1.1.88 created 2011

[References]
  Wang BZ et al. Cloning of a novel pyrethroid-hydrolyzing carboxylesterase gene from Sphingobium sp. strain JZ-1 and characterization of the gene product. Appl Environ Microbiol 75:5496-500 (2009) PMID:19581484
  Wu PC et al. Molecular cloning, purification, and biochemical characterization of a novel pyrethroid-hydrolyzing esterase from Klebsiella sp. strain ZD112. J Agric Food Chem 54:836-42 (2006) PMID:16448191
  Liang WQ et al. Purification and characterization of a novel pyrethroid hydrolase from Aspergillus niger ZD11. J Agric Food Chem 53:7415-20 (2005) PMID:16159167
  Stok JE et al. Identification, expression, and purification of a pyrethroid-hydrolyzing carboxylesterase from mouse liver microsomes. J Biol Chem 279:29863-9 (2004) PMID:15123619
  Maloney SE et al. Purification and preliminary characterization of permethrinase from a pyrethroid-transforming strain of Bacillus cereus. Appl Environ Microbiol 59:2007-13 (1993) PMID:8357241
  Guo P et al. Pyrethroid-degrading Sphingobium sp. JZ-2 and the purification and characterization of a novel pyrethroid hydrolase. Int Biodeter Biodegrad 63:1107-1112 (2009)
